Isogloboside
============

SwissLipids class SLM:000758295.
Abbreviation: Isoglobo
Synonyms: Isoglobo-series
Parent class: Ceramides and derivatives; Glycosphingolipids
ChEBI: CHEBI:78257
Subclasses: Isogloboside iGb3Cer; Isogloboside iGb4Cer; Isogloboside i-Forssman; Isogloboside Gal-iGb4Cer; Isogloboside Fuc-iGb3Cer; Isogloboside NeuAcGal-iGb4Cer; Isogloboside Fuc(Gal)Gal-iGb4Cer; Isogloboside SO3-iGb4Cer; Isogloboside SO3-Gal-iGb4Cer; Isogloboside (Fuc)iGb3Cer